References for The Regulator of ER Stress and Autophagy TMEM208 (TMEM208) Family (TC 9.B.26)

Aviram, N., T. Ast, E.A. Costa, E.C. Arakel, S.G. Chuartzman, C.H. Jan, S. Haßdenteufel, J. Dudek, M. Jung, S. Schorr, R. Zimmermann, B. Schwappach, J.S. Weissman, and M. Schuldiner. (2016). The SND proteins constitute an alternative targeting route to the endoplasmic reticulum. Nature 540: 134-138.
Haßdenteufel, S., M. Sicking, S. Schorr, N. Aviram, C. Fecher-Trost, M. Schuldiner, M. Jung, R. Zimmermann, and S. Lang. (2017). hSnd2 protein represents an alternative targeting factor to the endoplasmic reticulum in human cells. FEBS Lett. 591: 3211-3224.
Turishcheva, E., M. Vildanova, G. Onishchenko, and E. Smirnova. (2022). The Role of Endoplasmic Reticulum Stress in Differentiation of Cells of Mesenchymal Origin. Biochemistry (Mosc) 87: 916-931.
Zhao, Y., J. Hu, G. Miao, L. Qu, Z. Wang, G. Li, P. Lv, D. Ma, and Y. Chen. (2013). Transmembrane protein 208: a novel ER-localized protein that regulates autophagy and ER stress. PLoS One 8: e64228.
Zhu, Z., W. Ren, S. Li, L. Gao, and K. Zhi. (2024). Functional significance of O-linked N-acetylglucosamine protein modification in regulating autophagy. Pharmacol Res 202: 107120.